FEZF1 (FEZ family zinc finger 1)
Homo sapiens, CollecTRI2

Regulator class: DNA-binding transcription factor
Content: signed links from curated resources and from text mining of abstracts (ExTRI2); counts in brackets are statements of an increase or a decrease

Activated targets (9):
- ESR1 (estrogen receptor 1): ExTRI2 (2 up, 0 down); PMID 29080672
- OTX2 (orthodenticle homeobox 2): Pavlidis2021 (2 up, 0 down); PMID 29318501
- KRAS (KRas proto-oncogene, GTPase): ExTRI2, GEREDB (4 up, 0 down); PMID 19318583
- NANOG (Nanog homeobox): Pavlidis2021 (0 up, 2 down); PMID 29318501
- GNRH1 (gonadotropin releasing hormone 1): ExTRI2; PMID 25192046
- POU5F1 (POU class 5 homeobox 1): Pavlidis2021 (0 up, 2 down); PMID 29318501
- CDC25A (cell division cycle 25A): ExTRI2; PMID 28651608
- SOX2 (SRY-box transcription factor 2): Pavlidis2021 (2 up, 0 down); PMID 29318501
- PAX6 (paired box 6): Pavlidis2021 (2 up, 0 down); PMID 29318501

Repressed targets (5):
- ETNK1 (ethanolamine kinase 1): ExTRI2; PMID 36987411
- HES5 (hes family bHLH transcription factor 5): ExTRI2, Pavlidis2021 (1 up, 6 down); PMID 20431123, 24553946
- KLF2 (KLF transcription factor 2): ExTRI2; PMID 32932277
- NEUROG2 (neurogenin 2): ExTRI2, Pavlidis2021 (2 up, 1 down); PMID 20431123
- RND3 (Rho family GTPase 3): ExTRI2; PMID 31812516
